LAMA5 (laminin, alpha 5)
Signalling relations curated in SPIKE. Organism: Homo sapiens.

Interacts with: BTBD10 (Y2H) [PMID 16169070, 17145710]; SMAD2 (Y2H) [PMID 15231748]; ATF7IP (Y2H) [PMID 15231748]; DAG1 [PMID 16709410]; FBLN2 (IP) [PMID 16713569]; MUC7 (Y2H) [PMID 16203048, 17145710]